Septation Initiation Network (SBML model, repository sybila/bn-ck-analysis)

Publication: PMID 26244885

The Septation Initiation Network (SIN) controls cytokinesis in fission yeast. This model uses CDK activity levels as control nodes to simutate SIN related events throughout different stages of the cell cycle. This model was optimized using single knock-out experiments and has made in silico predictions that have been validated in vivo, offering new insights into regulation of the SIN.

Compartments: extracellular; cytosol

Species
- cdk-0: symbol S_1; in extracellular; fixed. This node represents very low CDK activity during late mitosis. Gene: cdc2/cdc13 Cyclin-dependent kinase 1/G2/mitotic-specific cyclin cdc13 UniProt ID: P04551/P10815 Gene ID: 2539869/2540880
- ppc89: symbol S_6; in extracellular; fixed. Spindle pole body protein ppc89 Gene: ppc89 UniProt ID: Q10218 Gene ID: 2543554
- sid2-mob1: symbol S_10; in extracellular; fixed. Protein Complex: Serine/threonine-protein kinase sid2/Maintenance of ploidy protein mob1 Gene: sid2/mob1 UniProt ID: Q09898/O94360 Gene ID: 2541599/2540845
- ras1: symbol S_17; in extracellular; fixed. Ras-like protein 1 Gene: ras1 UniProt ID: P08647 Gene ID: 2542285
- etd1: symbol S_21; in extracellular; fixed. Septation protein etd1 Gene: etd1 UniProt ID: Q9UTR4 Gene ID: 2543001
- CK1: symbol S_24; in extracellular; fixed. Septation initiation protein sid4/Casein kinase I family (serine/threonine-selective enzymes) Gene: sid4 UniProt ID: O60187 Gene ID: 2540650
- cdk-L: symbol S_26; in extracellular; fixed. This node represents low CDK levels during interphase. Gene ID: 2539869/2540880 Cyclin-dependent kinase 1/G2/mitotic-specific cyclin cdc13 Gene: cdc2/cdc13 UniProt ID: P04551/P10815
- cdk-H: symbol S_29; in extracellular; fixed. This node represents high CDK levels during early mitosis. Cyclin-dependent kinase 1/G2/mitotic-specific cyclin cdc13 Gene: cdc2/cdc13 UniProt ID: P04551/P10815 Gene ID: 2539869/2540880
- sid4: symbol S_2; in cytosol; initial 0; levels 0-1. Gene: sid4 UniProt ID: O60187 Septation initiation protein sid4 Gene ID: 2540650
- fin1: symbol S_3; in cytosol; initial 0; levels 0-1. G2-specific protein kinase fin1 Gene: fin1 UniProt ID: O13839 Gene ID: 2542237
- flp1: symbol S_4; in cytosol; initial 0; levels 0-1. Tyrosine-protein phosphatase CDC14 homolog Gene:clp1 UniProt ID: Q9P7H1 Gene ID: 2542358
- pom1: symbol S_5; in cytosol; initial 0; levels 0-1. Dual specificity protein kinase pom1 Gene: pom1 UniProt ID: Q09690 Gene ID: 2541889
- byr4: symbol S_7; in cytosol; initial 0; levels 0-1. byr4 Gene: byr4 UniProt ID: Q10951 Gene ID: 2541936
- pak1: symbol S_8; in cytosol; initial 0; levels 0-1. Serine/threonine-protein kinase shk1/pak1 Gene: shk1 UniProt ID: P50527 Gene ID: 2539997
- Rga4: symbol S_9; in cytosol; initial 0; levels 0-1. Probable Rho-type GTPase-activating protein 4 Gene: rga4 UniProt ID: O74360 Gene ID: 2540593
- spg1: symbol S_11; in cytosol; initial 0; levels 0-1. Septum-promoting GTP-binding protein 1 Gene: spg1 UniProt ID: P87027 Gene ID: 2542761
- plo1: symbol S_12; in cytosol; initial 0; levels 0-1. Serine/threonine-protein kinase plo1 Gene: plo1 UniProt ID: P50528 Gene ID: 2541957
- cdc42: symbol S_13; in cytosol; initial 0; levels 0-1. Cell division control protein 42 homolog Gene: cdc42 UniProt ID: Q01112 Gene ID: 2543027
- dma1: symbol S_14; in cytosol; initial 0; levels 0-1. Probable E3 ubiquitin-protein ligase dma1 Gene: dma1 UniProt ID: Q10322 Gene ID: 2542409
- orb6: symbol S_15; in cytosol; initial 0; levels 0-1. Serine/threonine-protein kinase orb6 Gene: orb6 UniProt ID: O13310 Gene ID: 2543441
- cdc11: symbol S_16; in cytosol; initial 0; levels 0-1. Septation initiation network scaffold protein cdc11 Gene: cdc11 UniProt ID: O74473 Gene ID: 2539149
- byr4-cdc16: symbol S_18; in cytosol; initial 0; levels 0-1. Protein Complex: byr4/Cell division control protein 16 Gene: byr4/cdc16 UniProt IDs: Q10951/P36 618 Gene ID: 2541936/2542162
- gef1: symbol S_19; in cytosol; initial 0; levels 0-1. Rho guanine nucleotide exchange factor gef1 Gene: gef1 UniProt ID: Q09763 Gene ID: 2542635
- SIP: symbol S_20; in cytosol; initial 0; levels 0-1. SIN-inhibitory phosphatase complex
- cdc7: symbol S_22; in cytosol; initial 0; levels 0-1. Cell division control protein 7 Gene: cdc7 UniProt ID: P41892 Gene ID: 2540660
- scd1: symbol S_23; in cytosol; initial 0; levels 0-1. Rho guanine nucleotide exchange factor scd1 Gene: scd1 UniProt ID: P40995 Gene ID: 2542337
- pmo25: symbol S_25; in cytosol; initial 0; levels 0-1. Mo25-like protein Gene: pmo25 UniProt ID: Q9P7Q8 Gene ID: 2542388
- sid2: symbol S_27; in cytosol; initial 0; levels 0-1. Serine/threonine-protein kinase sid2 Gene: sid2 UniProt ID: Q09898 Gene ID: 2541599
- cdc14-sid1: symbol S_28; in cytosol; initial 0; levels 0-1. Protein Complex: Cell division control protein 14/Serine/threonine-protein kinase sid1 Gene: cdc14/sid1 UniProt ID: P36589/O14305 Gene ID: 2540624/2542746
- nak1: symbol S_30; in cytosol; initial 0; levels 0-1. Serine/threonine-protein kinase nak1 Gene: nak1 UniProt ID: O75011 2 Gene ID: 2539963
- cdc16: symbol S_31; in cytosol; initial 0; levels 0-1. Cell division control protein 16 Gene: cdc16 UniProt: P36618 Gene ID: 2542162

Logical rules
- sid4: level 1 if S_6 = 1; otherwise 0
   inputs: ppc89 (activates)
   ppc89 activates sid4.
- fin1: level 1 if S_29 = 1; otherwise 0
   inputs: cdk-H (activates)
   cdk-H activates fin1.
- flp1: level 1 if S_1 = 1 and not (S_29 = 1) or S_10 = 1 and not (S_29 = 1); otherwise 0
   inputs: cdk-H (inhibits), sid2-mob1 (activates), cdk-0 (activates)
   cdk-0 activates flp1. cdk-H inhibits flp1. sid2-mob1 activates flp1.
- pom1: level 1 if S_8 = 1; otherwise 0
   inputs: pak1 (activates)
   pak1activates pom1.
- byr4: level 1 if S_26 = 1 and not (S_13 = 1 or S_29 = 1 and S_12 = 1); otherwise 0
   inputs: cdk-H (inhibits), cdk-L (activates), plo1 (activates), cdc42 (inhibits)
   cdc42 inhibits byr4. cdk-H with plo1 inhibits byr4. cdk-L activates byr4.
- pak1: level 1 if S_13 = 1; otherwise 0
   inputs: cdc42 (activates)
   cdc42 activates pak1.
- Rga4: level 1 if not (S_5 = 1); otherwise 0
   inputs: pom1 (inhibits)
   pom1 inhibits Rga4.
- spg1: level 1 if S_21 = 1 and not (S_18 = 1) or S_16 = 1 and not (S_18 = 1); otherwise 0
   inputs: etd1 (activates), byr4-cdc16 (inhibits), cdc11 (activates)
   byr4-cdc16 inhibits spg1. etd1 activates spg1. cdc11 activates spg1.
- plo1: level 1 if S_29 = 1 and not (S_26 = 1 or S_2 = 1 and S_14 = 1) or S_2 = 1 and not (S_2 = 1 and S_14 = 1); otherwise 0
   inputs: sid4 (dual effect), cdk-H (activates), cdk-L (inhibits), dma1 (activates)
   sid4 activates plo1. dma1 with sid4 inhibits plo1. cdk-H activates plo1. cdk-L inhibits plo1.
- cdc42: level 1 if S_19 = 1 and not (S_9 = 1) or S_23 = 1 and not (S_9 = 1); otherwise 0
   inputs: gef1 (activates), Rga4 (inhibits), scd1 (activates)
   scd1 activates cdc42. gef1 activtes cdc42. Rga4 inhibits cdc42.
- dma1: level 1 if S_2 = 1 and S_24 = 1; otherwise 0
   inputs: sid4 (activates), CK1 (activates)
   sid4 with CK1 activates dma1.
- orb6: level 1 if S_30 = 1 or S_8 = 1; otherwise 0
   inputs: nak1 (activates), pak1 (activates)
   pak1 activates orb6. nak1 activates orb6.
- cdc11: level 1 if S_31 = 1 or S_4 = 1 and S_2 = 1 or S_2 = 1 or S_22 = 1; otherwise 0
   inputs: sid4 (activates), cdc7 (activates), flp1 (activates), cdc16 (activates)
   cdc7 activates cdc11. cdc16 activates cdc11. flp1 with sid4 activates cdc11. sid4 activates cdc11.
- byr4-cdc16: level 1 if S_7 = 1 and S_31 = 1; otherwise 0
   inputs: byr4 (activates), cdc16 (activates)
   byr4 and cd16 activates byr4-cdc16.
- gef1: level 1 if S_15 = 1; otherwise 0
   inputs: orb6 (activates)
   orb6 activates gef1.
- SIP: level 1 if S_29 = 1 and not (S_1 = 1 and S_6 = 1); otherwise 0
   inputs: ppc89 (activates), cdk-H (activates), cdk-0 (inhibits)
   cdk-H&ppc89 activates SIP. cdk-0 inhibits SIP.
- cdc7: level 1 if S_11 = 1 and S_16 = 1; otherwise 0
   inputs: spg1 (activates), cdc11 (activates)
   spg1 with cdc7 activates cdc7.
- scd1: level 1 if S_17 = 1; otherwise 0
   inputs: ras1 (activates)
   ras1 activates scd1.
- pmo25: level 1 if S_22 = 1 or S_28 = 1; otherwise 0
   inputs: cdc14-sid1 (activates), cdc7 (activates)
   cdc7 activates pmo25. cdc14-sid1 activates pmo25.
- sid2: level 1 if S_22 = 1 or S_16 = 1 and S_22 = 1 and S_20 = 1; otherwise 0
   inputs: cdc7 (activates), cdc11 (activates), SIP (activates)
   cdc11 with cdc7 and SIP activates sid2. cdc7 activates sid2.
- cdc14-sid1: level 1 if S_22 = 1; otherwise 0
   inputs: cdc7 (activates), cdk-H (inhibits)
   cdc7 activates cdc14-sid1. cdck-H inhibits cdc14-sid1.
- nak1: level 1 if S_10 = 1 and S_29 = 1 or S_25 = 1; otherwise 0
   inputs: pmo25 (activates), cdk-H (activates), sid2-mob1 (activates)
   pmo25 activates nak1. sid2-mob1 with cdk-H activates nak1.
- cdc16: level 1 if not (S_3 = 1); otherwise 0
   inputs: fin1 (inhibits)
   fin1 inhibits cdc16.